Automatic matches of the figure's words to Homo sapiens gene names (unchecked): PFKFB3, PDP2, G6PD

Caption: RA T cells fail to upregulate PFKFB3, a key enzyme in the glycolytic pathway, leading to low production of pyruvate and lactate. Instead, RA T cells upregulate expression and function of G6PD, the enzyme that controls the entry to the pentose phosphate pathway (PPP). As a result, RA T cells produce more NADPH and shift the cellular redox balance towards a reductive environment (low ROS, high glutathione). T cells from SLE patients increase glycolytic breakdown of glucose and produce copious amounts of pyruvate and lactate. The intracellular environment is biased towards oxidative stress. One mechanism underlying the preferential routing of glucose towards glycolysis relates to the suppression of pyruvate dehydrogenase (PDH). An upstream event is the high expression of the transcription factor inducible cAMP early repressor (ICER), which, in turn, leads to inhibition of PDH, and suppression of PDH. ICER is considered a lineage-promoting transcription factor promoting Th17 commitment. Th17 cells are recognized as key effector cells in SLE. Overall, RA T cells are programmed towards anabolic activity, whereas SLE T cells favor catabolic metabolism. PPP, pentose phosphate pathway; ROS, reactive oxygen species; PDP2, pyruvate dehydrogenase phosphatase catalytic subunit 2.
Paper: Metabolic Fitness of T Cells in Autoimmune Disease. Bowen Wu, et al. Immunometabolism. ;2(2):e200017. PMC7261019, F1
Pathway figure: Rerouting of glucose utilization in RA and SLE T cells
